Pathway: 3-deoxy-D-manno-octulosonate biosynthesis
Organism: Rhizobium meliloti (strain 1021) (Ensifer meliloti) (Sinorhizobium meliloti)

Class: Carbohydrate biosynthesis

Sub-pathway: 3-deoxy-D-manno-octulosonate from D-ribulose 5-phosphate
Step 2 of 3: 2-dehydro-3-deoxyphosphooctonate aldolase, gene kdsA (R01442), UniProt Q92Q99, EC 2.5.1.55
  D-arabinose 5-phosphate + phosphoenolpyruvate + H2O = 3-deoxy-alpha-D-manno-2-octulosonate-8-phosphate + phosphate [RHEA:14053]
  Location: Cytoplasm
  Evidence for the pathway: by sequence model
